Reaction: H(+) (MNXM1) + octadecanoate (MNXM236) + a soluble [acyl-carrier protein] (MNXM740695) = a stearoyl-[acp] (MNXM6439) + H2O (WATER)
Mass and charge balanced.
Compounds:
- H(+) (MNXM1; mnx:PROTON), H, charge 1, SMILES [H+]
- octadecanoate (MNXM236; chebi:25629), C18H35O2, charge -1, SMILES CCCCCCCCCCCCCCCCCC(=O)[O-]
- a soluble [acyl-carrier protein] (MNXM740695; metacycM:ACP), C14H25N3O8PS*2, charge -1, SMILES [*]N[C@@H](COP(=O)([O-])OCC(C)(C)[C@@H](O)C(=O)NCCC(=O)NCCS)C([*])=O
- a stearoyl-[acp] (MNXM6439; metacycM:Stearoyl-ACPs), C32H59N3O9PS*2, charge -1, SMILES [*]N[C@@H](COP(=O)([O-])OCC(C)(C)[C@@H](O)C(=O)NCCC(=O)NCCSC(=O)CCCCCCCCCCCCCCCCC)C([*])=O
- H2O (WATER; mnx:WATER), H2O, charge 0, SMILES [H]O[H]

The same reaction in each source database:
- MetaCyc: a stearoyl-[acp] + H2O => stearate + a soluble [acyl-carrier protein] + H+

Names: oleoyl-[acyl-carrier-protein] hydrolase
EC numbers: 3.1.2.14 (oleoyl-[acyl-carrier-protein] hydrolase)
Source identifiers: MetaCyc RXN-9548
MetaNetX MNXR150165
